# Polybutene
KEGG compound C17390

Properties:
* Formula: (C4H8)x

Classification:
* Risk category of Japanese OTC drugs > Third-class OTC drugs > Inorganic and organic chemicals > Polybutene

Comment:
* Butene, homopolymer

Cross-references:
* CAS: 9003-29-6
* PubChem: 96023743
* ChEBI: 53358
* J-GLOBAL: J203.530H
